SPRTN (Homo sapiens): relations recorded in Comparative Toxicogenomics Database
This database curates links between chemicals and genes. Its gene-to-gene pairs are inferred by rule, often only because both genes are linked to the same chemical, so the cited papers may not show a direct effect.

SPRTN has its expression controlled by MGMT [PMID 27342729].
SPRTN is affected by Lactic Acid [PMID 30851411]; aflatoxin B1 [PMID 27153756, 28458013]; all-trans-retinoic acid [PMID 33167477]; atrazine [PMID 22378314]; benzo[a]pyrene [PMID 27901495]; butanal [PMID 26079696]; caffeine [PMID 35688186]; coumarin [PMID 35688186]; cyclosporin A [PMID 20106945]; ethyl methanesulfonate [PMID 23649840]; leflunomide [PMID 28988120]; methyl methanesulfonate [PMID 23649840]; methylparaben [PMID 31745603]; nitrogen mustard [PMID 27342729]; paracetamol [PMID 22230336, 33387578]; quercetin [PMID 21632981]; sunitinib [PMID 31533062]; urethane [PMID 28818685]; valproic acid [PMID 23179753, 29154799].